Relations of Homo sapiens SLC26A9 in Comparative Toxicogenomics Database, through Pathway Commons
Gene-to-gene relations here were derived automatically, often by joining two papers through a shared chemical. They need not mean that one gene acts on the other.

SLC26A9 controls expression of MUC5AC [PMID 35072516]; SPDEF [PMID 35072516].
SLC26A9 is affected by CGP 52608 [PMID 28238834]; Lactic Acid [PMID 30851411]; N(alpha)-methyl-L-tryptophan [PMID 31054353]; benzo[a]pyrene [PMID 27901495, 32234424]; butanal [PMID 26079696]; doxorubicin [PMID 29803840]; silicon dioxide [PMID 25895662]; triclosan [PMID 30510588]; valproic acid [PMID 29154799]; zearalenone [PMID 36828454]; zidovudine [PMID 24292225].
SLC26A9 is in a complex with RORA.